2-oxoisovalerate to 2-isopropyl-3-oxosuccinate module (SEED subsystem)

Functional roles, each with the reactions it catalyses.

2-isopropylmalate synthase (EC 2.3.3.13)
  rxn00902: CoA + H+ + 2-Isopropylmalate <=> H2O + Acetyl-CoA + 3-Methyl-2-oxobutanoate
3-isopropylmalate dehydratase large subunit (EC 4.2.1.33)
  rxn02789: 2-Isopropylmalate <=> H2O + 2-Isopropylmaleate
  rxn02811: 3-Isopropylmalate <=> H2O + 2-Isopropylmaleate
3-isopropylmalate dehydratase small subunit (EC 4.2.1.33)
  rxn02789: 2-Isopropylmalate <=> H2O + 2-Isopropylmaleate
  rxn02811: 3-Isopropylmalate <=> H2O + 2-Isopropylmaleate
3-isopropylmalate dehydrogenase (EC 1.1.1.85)
  rxn03062: NAD + 3-Isopropylmalate <=> NADH + H+ + 2-isopropyl-3-oxosuccinate

Class: Experimental Subsystems